Cth (MGI:MGI:1339968)
Organism: Mus musculus
Type: Gene Ontology causal activity model

Annotated activities:
- Cth has cystathionine gamma-lyase activity [direct assay: PMID 15038791]
- Cth acts causally upstream of or within cellular response to leukemia inhibitory factor [expression pattern: PMID 20439489]
- Cth acts causally upstream of or within negative regulation of apoptotic signaling pathway [mutant phenotype: PMID 22244329]